uroporphyrinogen-III synthase
EC 4.2.1.75
Class: Lyases > Carbon-oxygen lyases > Hydro-lyases
Systematic name: hydroxymethylbilane hydro-lyase (cyclizing; uroporphyrinogen-III-forming)
Also called: porphobilinogenase; uroporphyrinogen isomerase; uroporphyrinogen III cosynthase; URO-synthase; hydroxymethylbilane hydro-lyase (cyclizing)

## Reaction
  hydroxymethylbilane = uroporphyrinogen III + H2O

## Reactions in KEGG
  Hydroxymethylbilane <=> Uroporphyrinogen III + H2O (R03165)

## Substrates
  hydroxymethylbilane

## Products
  uroporphyrinogen III; H2O

## Pathways
  Porphyrin metabolism (map00860)
  Metabolic pathways (map01100)
  Biosynthesis of secondary metabolites (map01110)
  Microbial metabolism in diverse environments (map01120)

## Comment
  In the presence of EC 2.5.1.61, hydroxymethylbilane synthase, the enzyme forms uroporphyrinogen III from porphobilinogen.

## Orthologs
  uroporphyrinogen III methyltransferase / synthase (hemDX, K13543)
  uroporphyrinogen III methyltransferase / synthase (cobA-hemD, K13542)
  uroporphyrinogen-III synthase (hemD, UROS, K01719): human UROS; budding yeast HEM4; Arabidopsis HEMD; E. coli hemD

## History
  EC 4.2.1.75 created 1982

## References
  Battersby AR et al. Biosynthesis of the pigments of life: formation of the macrocycle. Nature 285:17-21 (1980) PMID:6769048
  Tsai SF et al. Purification and properties of uroporphyrinogen III synthase from human erythrocytes. J Biol Chem 262:1268-73 (1987) PMID:3805019
